A pathway curated in 9 organisms.

Members:
- 2,3-dihydroxybenzoate decarboxylase (EC 4.1.1.46), 2 proteins: 2,3-dihydroxybenzoate + H(+) = catechol + CO2
- Metapyrocatechase (EC 1.13.11.2), 2 proteins: catechol + O2 = (2Z,4E)-2-hydroxy-6-oxohexa-2,4-dienoate + H(+)
- 2-hydroxymuconic semialdehyde dehydrogenase (EC 1.2.1.85), 2 proteins: (2Z,4E)-2-hydroxy-6-oxohexa-2,4-dienoate + NAD(+) + H2O = (2Z,4E)-2-hydroxyhexa-2,4-dienedioate + NADH + 2 H(+)
- 2-hydroxymuconate semialdehyde hydrolase (EC 3.7.1.9), 2 proteins: (2Z,4E)-2-hydroxy-6-oxohexa-2,4-dienoate + H2O = 2-oxopent-4-enoate + formate + H(+)
- 4-hydroxy-2-oxovalerate aldolase (EC 4.1.3.39), 1 protein: (S)-4-hydroxy-2-oxopentanoate = acetaldehyde + pyruvate
- 2-oxo-3-hexenedioate decarboxylase (EC 4.1.1.77), 1 protein: (3E)-2-oxohex-3-enedioate + H(+) = 2-oxopent-4-enoate + CO2

Sub-pathway: 3,4-dihydroxybenzoate from benzoate
Step 2 of 2:
- p-hydroxybenzoate hydroxylase (EC 1.14.13.2), 5 proteins: 4-hydroxybenzoate + NADPH + O2 + H(+) = 3,4-dihydroxybenzoate + NADP(+) + H2O

Sub-pathway: catechol from benzoate
Step 1 of 2:
- Benzoate 1,2-dioxygenase subunit alpha (EC 1.14.12.10), 1 protein: benzoate + NADH + O2 + H(+) = (1R,6S)-1,6-dihydroxycyclohexa-2,4-diene-1-carboxylate + NAD(+)
- Benzoate 1,2-dioxygenase subunit beta (EC 1.14.12.10), 1 protein: benzoate + NADH + O2 + H(+) = (1R,6S)-1,6-dihydroxycyclohexa-2,4-diene-1-carboxylate + NAD(+)
Step 2 of 2:
- 1,6-dihydroxycyclohexa-2,4-diene-1-carboxylate dehydrogenase (EC 1.3.1.25), 2 proteins: (1R,6S)-1,6-dihydroxycyclohexa-2,4-diene-1-carboxylate + NAD(+) = catechol + CO2 + NADH

Pathway: benzoate degradation via hydroxylation (aromatic compound metabolism).
